Organism: Bos taurus
Source: PhosphoSitePlus kinase-substrate dataset
Notation: residue and position, then seven residues on each side, with modifiable residues in lower case

Substrates (1):
- ANXA1 (annexin A1): S5 ___MAMVsEFLKQAW (in vitro, human kinase)

Kinase: TRPM7 (transient receptor potential cation channel subfamily M member 7)
